aciculatin
Mus musculus, Comparative Toxicogenomics Database, MeSH C074400

Interactions in context:
- aciculatin inhibits the reaction [Lipopolysaccharides results in increased phosphorylation of MAP2K4 protein] (PMID 21548916)
- aciculatin inhibits the reaction [Lipopolysaccharides results in increased phosphorylation of MAPK8 protein] (PMID 21548916)
- aciculatin inhibits the reaction [Lipopolysaccharides results in increased degradation of NFKBIA protein] (PMID 21548916)
- aciculatin inhibits the reaction [Lipopolysaccharides results in increased expression of NOS2 mRNA] (PMID 21548916)
- aciculatin inhibits the reaction [Lipopolysaccharides results in increased expression of NOS2 protein] (PMID 21548916)
- aciculatin inhibits the reaction [Lipopolysaccharides results in increased expression of PTGS2 mRNA] (PMID 21548916)
- aciculatin inhibits the reaction [Lipopolysaccharides results in increased expression of PTGS2 protein] (PMID 21548916)
- aciculatin inhibits the reaction [Lipopolysaccharides results in increased phosphorylation of and affects the localization of RELA protein] (PMID 21548916)
